Organism: Borreliella burgdorferi (strain ATCC 35210 / DSM 4680 / CIP 102532 / B31) (Borrelia burgdorferi)

Sub-pathway: D-ribose 5-phosphate from D-ribulose 5-phosphate (non-oxidative stage)
Step 1 of 1: Ribose-5-phosphate isomerase A, gene rpiA (BB_0657), UniProt O51601, EC 5.3.1.6
  aldehydo-D-ribose 5-phosphate = D-ribulose 5-phosphate [RHEA:14657]
  Evidence for the pathway: by sequence model

Sub-pathway: D-ribulose 5-phosphate from D-glucose 6-phosphate (oxidative stage)
Step 1 of 3: Glucose-6-phosphate 1-dehydrogenase, gene zwf (BB_0636), UniProt O51581, EC 1.1.1.49
  D-glucose 6-phosphate + NADP(+) = 6-phospho-D-glucono-1,5-lactone + NADPH + H(+) [RHEA:15841]
  Function: Catalyzes the oxidation of glucose 6-phosphate to 6-phosphogluconolactone.
  Evidence for the pathway: by sequence model
Step 2 of 3: 6-phosphogluconolactonase, gene pgl (BB_0222), UniProt O51240, EC 3.1.1.31
  6-phospho-D-glucono-1,5-lactone + H2O = 6-phospho-D-gluconate + H(+) [RHEA:12556]
  Function: Hydrolysis of 6-phosphogluconolactone to 6-phosphogluconate.

Pathway: pentose phosphate pathway (carbohydrate degradation) in Borreliella burgdorferi (strain ATCC 35210 / DSM 4680 / CIP 102532 / B31) (Borrelia burgdorferi).
